CdaR regulon
Escherichia coli K-12 MG1655, RegulonDB 14.5

The "Carbohydrate diacid regulator," CdaR, or "sugar diacid regulator," SdaR, regulates genes involved in the uptake and metabolism of galactarate and glucarate, and it is also autoregulated . SdaR responds to d-galactarate and d-glucarate, and even better to d-glycerate to activate the genes it regulates . In addition, it was found that 2-O-α-mannosyl-d-glycerate (MG) can induce the SdaR regulon . MG has been recognized as a protective osmolyte in hyperthermophylic prokaryotes and as a carbon source for Escherichia coli . This protein has a helix-turn-helix motif for DNA binding in the C-terminal domain . The exact position and sequence that SdaR binds to in DNA have not been yet determined. It has been observed that cdaR contains a single nucleotide mutation in cells induced for chlorhexidine (CHX) resistance, and its expression is repressed in these altered cells .

Encoded by: cdaR
Also called: SdaR; CdaR; YaeG
Active forms: CdaR
Regulator type: transcription factor
Targets: 10 genes (10 activated, 0 repressed, 0 both)
Site symmetry: inverted-repeat

Regulated transcription units and genes:
- garPLRK-rnpB (promoter garPp, sigma70): garP, galactarate/D-glucarate transporter GarP; garL, α-dehydro-β-deoxy-D-glucarate aldolase; garR, tartronate semialdehyde reductase; garK, glycerate 2-kinase 1; rnpB, RNase P catalytic RNA component
    activator; weak evidence (gene expression analysis). PMID 10762278, 14645248
- garD (promoter garDp): garD, galactarate dehydratase
    activator; weak evidence (gene expression analysis). PMID 10762278, 14645248
- gudPXD (promoter gudPp): gudP, galactarate/D-glucarate transporter GudP; gudX, glucarate dehydratase-related protein; gudD, D-glucarate dehydratase
    activator; weak evidence (gene expression analysis). PMID 10762278, 14645248
- cdaR (promoter cdaRp): cdaR, DNA-binding transcriptional activator CdaR
    activator; weak evidence (gene expression analysis). PMID 10762278, 14645248
